(25R)-3alpha,7alpha,12alpha-trihydroxy-5beta-cholestan-26-oyl-CoA (cpd40037) in ModelSEED biochemistry

formula C48H76N7O20P3S, charge -4; SMILES C[C@H](CCC[C@@H](C)[C@H]1CC[C@H]2[C@@H]3[C@H](O)C[C@@H]4C[C@H](O)CC[C@]4(C)[C@H]3C[C@H](O)[C@]12C)C(=O)SCCNC(=O)CCNC(=O)[C@H](O)C(C)(C)COP(=O)([O-])OP(=O)([O-])OC[C@H]1O[C@@H](n2cnc3c(N)ncnc32)[C@H](O)[C@@H]1OP(=O)([O-])[O-]; InChIKey MNYDLIUNNOCPHG-FJWDCHQMSA-J

Synonyms: (25R)-3,7,12-trihydroxycoprostanoyl-CoA(4-); (25R)-3alpha,7alpha,12alpha-trihydroxycoprostanoyl-CoA(4-); (25R)-THCA-CoA(4-); 3'-phosphonatoadenosine 5'-{3-[(3R)-3-hydroxy-2,2-dimethyl-4-oxo-4-({3-oxo-3-[(2-{[(25R)-3alpha,7alpha,12alpha-trihydroxy-5beta-cholestan-26-oyl]sulfanyl}ethyl)amino]propyl}amino)butyl] diphosphate}

ChEBI 58677

Formed in:
- ATP + CoA + 3alpha,7alpha,12alpha-Trihydroxy-5beta-cholestanate <=> PPi + AMP + (25R)-3alpha,7alpha,12alpha-trihydroxy-5beta-cholestan-26-oyl-CoA (rxn49519)
Consumed in:
- H2O + Sulfur-Acceptors + (25R)-3alpha,7alpha,12alpha-trihydroxy-5beta-cholestan-26-oyl-CoA <=> 2 H+ + (24R,25R)-3alpha,7alpha,12alpha,24-Tetrahydroxy-5beta-cholestan-26- oyl-CoA + Donor-H2 (rxn49009)
- (25R)-3alpha,7alpha,12alpha-trihydroxy-5beta-cholestan-26-oyl-CoA <=> (25S)-3alpha,7alpha,12alpha-Trihydroxy-5beta-cholestan-26-oyl-CoA (rxn51178)